FANCG-BRCA2-FANCD2-XRCC3 complex
Homo sapiens, CORUM

Phosphorylation of FANCG serine 7 is the signalling event required for forming the complex.

Synonyms: BRCA2-FANCD2-FANCG-XRCC3 complex
Functions: recombinational repair; nucleus; DNA repair
Cell line: HeLa cells
Purification: coimmunoprecipitation
Reference: PMID 18212739

Subunits (4):
- FANCD2 (FA complementation group D2): Fanconi anemia group D2 protein
- FANCG (FA complementation group G): Fanconi anemia group G protein
- BRCA2 (BRCA2 DNA repair associated): Breast cancer type 2 susceptibility protein
- XRCC3 (X-ray repair cross complementing 3): DNA repair protein XRCC3
